Left side:
- 17beta-estradiol 17-O-(beta-D-glucuronate) [17β-estradiol 17-glucosiduronate]: CHEBI:82961; formula C24H31O8, charge -1; SMILES C[C@]12CC[C@@H]3c4ccc(O)cc4CC[C@H]3[C@@H]1CC[C@@H]2O[C@@H]1O[C@H](C(=O)[O-])[C@@H](O)[C@H](O)[C@H]1O
- 3'-phosphoadenylyl sulfate [3'-phosphonato-5'-adenylyl sulfate(4−)]: CHEBI:58339; formula C10H11N5O13P2S, charge -4; SMILES Nc1ncnc2c1ncn2[C@@H]1O[C@H](COP(=O)([O-])OS(=O)(=O)[O-])[C@@H](OP(=O)([O-])[O-])[C@H]1O
Right side:
- 17beta-estradiol 17-O-(3-sulfo-beta-D-glucuronate) [17β-estradiol 17-O-(3-sulfo-β-D-glucuronide)(2−)]: CHEBI:178096; formula C24H30O11S, charge -2; SMILES C[C@]12CC[C@@H]3c4ccc(O)cc4CC[C@H]3[C@@H]1CC[C@@H]2O[C@@H]1O[C@H](C(=O)[O-])[C@@H](O)[C@H](OS(=O)(=O)[O-])[C@H]1O
- adenosine 3',5'-bisphosphate [adenosine 3',5'-bismonophosphate(4−)]: CHEBI:58343; formula C10H11N5O10P2, charge -4; SMILES Nc1ncnc2c1ncn2[C@@H]1O[C@H](COP(=O)([O-])[O-])[C@@H](OP(=O)([O-])[O-])[C@H]1O
- H(+) [hydron]: CHEBI:15378; formula H, charge 1; SMILES [H+]
Reaction SMILES (left to right): [H][C@@]12CCC3=C(C=CC(O)=C3)[C@@]1([H])CC[C@]1(C)[C@@H](O[C@@H]3O[C@H](C(=O)[O-])[C@@H](O)[C@H](O)[C@H]3O)CC[C@@]21[H].NC1=NC=NC2=C1N=CN2[C@@H]1O[C@H](COP(=O)([O-])OS(=O)(=O)[O-])[C@@H](OP(=O)([O-])[O-])[C@H]1O>>[H][C@@]12CCC3=C(C=CC(O)=C3)[C@@]1([H])CC[C@]1(C)[C@@H](O[C@@H]3O[C@H](C(=O)[O-])[C@@H](O)[C@H](OS(=O)(=O)[O-])[C@H]3O)CC[C@@]21[H].NC1=NC=NC2=C1N=CN2[C@@H]1O[C@H](COP(=O)([O-])[O-])[C@@H](OP(=O)([O-])[O-])[C@H]1O.[H+]
Status: approved, chemically balanced.

Enzymes curated in Swiss-Prot (4 proteins, 4 organisms):
- Homo sapiens (Human): CHST10, Carbohydrate sulfotransferase 10 (O43529; physiological direction left-to-right; experimental; PMID:23269668)
- Mus musculus (Mouse): Chst10, Carbohydrate sulfotransferase 10 (Q6PGK7; physiological direction left-to-right; by similarity)
- Pongo abelii (Sumatran orangutan) (Pongo pygmaeus abelii): CHST10, Carbohydrate sulfotransferase 10 (Q5RBZ6; physiological direction left-to-right; by similarity)
- Rattus norvegicus (Rat): Chst10, Carbohydrate sulfotransferase 10 (O54702; physiological direction left-to-right; by similarity)

Literature: PMID:23269668

These participants make up RHEA:68664: 17beta-estradiol 17-O-(beta-D-glucuronate) + 3'-phosphoadenylyl sulfate = 17beta-estradiol 17-O-(3-sulfo-beta-D-glucuronate) + adenosine 3',5'-bisphosphate + H(+)
